Reaction: 2 Na(+) (MNXM27) [side 1] + L-cysteate (MNXM713) [side 1] + chloride (MNXM735978) [side 1] = 2 Na(+) (MNXM27) [side 2] + L-cysteate (MNXM713) [side 2] + chloride (MNXM735978) [side 2]
Mass and charge balanced. Transport between compartments.
Compounds:
- Na(+) (MNXM27; chebi:29101), Na, charge 1, SMILES [Na+]
- L-cysteate (MNXM713; chebi:58090), C3H6NO5S, charge -1, SMILES [NH3+][C@@H](CS(=O)(=O)[O-])C(=O)[O-]
- chloride (MNXM735978; chebi:17996), Cl, charge -1, SMILES [Cl-]

The same reaction in each source database:
- BiGG: Chloride [cytosol] + 2 Sodium [cytosol] + L-Cysteate [cytosol] = Chloride [extracellular] + 2 Sodium [extracellular] + L-Cysteate [extracellular]
- VMH: 2 Sodium [extracellular] + Chloride [extracellular] + L-cysteate(1-) [extracellular] => L-cysteate(1-) [cytosol] + 2 Sodium [cytosol] + Chloride [cytosol]

Names: Transport of L-Cysteate, Taurine Transport System

Source identifiers: BiGG LCYSTt, VMH LCYSTt
MetaNetX MNXR159154
